Senescence-associated secretory phenotype (SASP) is regulated by an interactive network of pathways that dictate its functional outcome
Non-Cell Autonomous Effects of the Senescence-Associated Secretory Phenotype in Cancer Therapy. Tareq Saleh, et al. Front Oncol. 2018;8:164. PMC5968105, F1

The senescence-associated secretory phenotype (SASP) is regulated by an interactive network of pathways that dictate its functional outcome. Persistent DNA damage can be responsible for activation of the SASP by a mechanism that is independent of cell cycle regulation. Also, the SASP can be induced via pathways separate from the DNA damage response (DDR) such as activation of p38MAPK or mTOR which, in turn, enhance transcriptional activity of NF-кB. Increased transcription of SASP genes is predominantly regulated by the transcription factors NF-кB and C/EBPβ. The composition of the SASP is regulated by genotoxic stress pathways, mainly the p53 tumor suppressor pathway. p53 attenuates the SASP through regulation of NF-кB function but can also directly influence the transcription of SASP genes qualitatively, facilitating immune clearance of senescent cells. NOTCH1 signaling modulates the secretome of senescent cells by inhibiting C/EBPβ, thus suppressing pro-inflammatory secretion in favor of a TGF-β-rich composition. This switch prevents recruitment of the immune cells to the tumor site. Components of the SASP act as signaling molecules in both paracrine and autocrine fashion and are capable of stimulating complex and sometimes conflicting pathways including senescence maintenance or escape, immune system activation or suppression, induction of tumorigenesis or tumor suppression in neighboring cells.

Possible Homo sapiens genes, matched automatically to the figure's text: CXCL2, CXCL1, MTOR, ATM, NOTCH1, EBP
